A drug

Properties:
Formula: C20H28O6S
Exact mass: 396.1607
Mol weight: 396.50

Efficacy:
Luteolytic (veterinary), Prostaglandin F receptor agonist

Targets:
PTGFR

Pathways of the targets:
Calcium signaling pathway (hsa04020)
Neuroactive ligand-receptor interaction (hsa04080)

Interactions:
DDI search

Class:
Hormonal agent
DG01961  Prostaglandin derivative
DG01960  Prostaglandin F derivative

Name of this drug: Tiaprost (INN)
KEGG drug D08591
Also called: Iliren [veterinary] (TN)

Classification:
Drug groups > Hormonal agent > DG01961  Prostaglandin derivative > DG01960  Prostaglandin F derivative
Target-based classification of drugs > G Protein-coupled receptors > Rhodopsin family > Prostaglandin > PTGFR

Comment:
synthetic analog of prostaglandin F2alpha

Cross-references:
CAS: 71116-82-0
PubChem: 96025275
ChEBI: 180617
LigandBox: D08591
NIKKAJI: J21.704B
